Novel Chloro-Substituted Salicylanilide Derivatives and Their Beta-Cyclodextrin Complexes: Synthesis, Characterization, and Antibacterial Activity
Novel Chloro-Substituted Salicylanilide Derivatives and Their β-Cyclodextrin Complexes: Synthesis, Characterization, and Antibacterial Activity. Ioana Maria Carmen Ienașcu, et al. Biomedicines. 2022 Jul;10(7):1740. PMC9312894, SF1

Synthetic pathway for salicylanilide derivatives.

Candidate Mus musculus genes, from OCR of the figure and alias matching: oh, ci, Och, Me2
